Reaction: indole-3-methanol = indole-3-carbaldehyde
Not balanced or not checked.
Compounds:
- indole-3-methanol (MNXM5182; chebi:24814), C9H9NO, charge 0, SMILES OCC1=CNC2=C1C=CC=C2
- indole-3-carbaldehyde (MNXM7444; chebi:28238), C9H7NO, charge 0, SMILES O=CC1=CNC2=C1C=CC=C2

The same reaction in each source database:
- ModelSEED: indole-3-carbinol = 2 H+ + Indole-3-carbaldehyde

Names: RXNQT-4355.c

Source identifiers: ModelSEED rxn27079
MetaNetX MNXR177974
